A KEGG ortholog group

Diseases
- Spermatogenic failure (H01282)

Functional classification
- KEGG Orthology (KO) > Brite Hierarchies > Protein families: signaling and cellular processes > Cilium and associated proteins
- Cilium and associated proteins > Motile cilia and associated proteins > Sperm associated proteins

This ortholog is actin-like protein 7.
KEGG ortholog K27901
Symbol: ACTL7

Genes in model organisms
- Homo sapiens (human): ACTL7B, ACTL7A
- Mus musculus (house mouse): Actl7a, Actl7b
- Rattus norvegicus (rat): Actl7a, Actl7b

Cross-references
- GO: 0005200

References
- Chadwick BP et al. Cloning, mapping, and expression of two novel actin genes, actin-like-7A (ACTL7A) and actin-like-7B (ACTL7B), from the familial dysautonomia candidate region on  9q31. Genomics 58:302-9 (1999) doi:10.1006/geno.1999.5848
